Ortholog: chaperone modulatory protein CbpM
KEGG ortholog K18997
Symbol: cbpM

Functional classification
* KEGG Orthology (KO) > Brite Hierarchies > Protein families: genetic information processing > Chromosome and associated proteins
* Chromosome and associated proteins > Prokaryotic type > Nucleoid associated proteins > Other nucleoid associated proteins

Genes in model organisms
* Escherichia coli K-12 MG1655: cbpM

References
* Chenoweth MR et al. In vivo modulation of a DnaJ homolog, CbpA, by CbpM. J Bacteriol 189:3635-8 (2007) PMID:17337578
